RNA polymerase-associated protein RapA (rapA, b0059, UniProt P60240)

Organism: Escherichia coli K-12 MG1655
EC: 3.6.4.-
General function: transcription, DNA-templated
Specific function: Transcription regulator that activates transcription by stimulating RNA polymerase (RNAP) recycling in case of stress conditions such as supercoiled DNA or high salt concentrations. Probably acts by releasing the RNAP, when it is trapped or immobilized on tightly supercoiled DNA. Does not activate transcription on linear DNA. Probably not involved in DNA repair (By similarity).

Gene Ontology
Function: ATP binding; ATPase activity; DNA binding; helicase activity; nucleic acid binding; positive regulation of transcription, DNA-templated; RNA polymerase binding; transcription, DNA-templated